L-isoleucine biosynthesis in Xanthomonas campestris pv. campestris (strain ATCC 33913 / DSM 3586 / NCPPB 528 / LMG 568 / P 25)

Class: Amino-acid biosynthesis

Sub-pathway: L-isoleucine from 2-oxobutanoate
Step 2 of 4: Ketol-acid reductoisomerase (NADP(+)), gene ilvC (XCC3323), UniProt Q8P5L5, EC 1.1.1.86
  (2R)-2,3-dihydroxy-3-methylbutanoate + NADP(+) = (2S)-2-acetolactate + NADPH + H(+) [RHEA:22068]
  (2R,3R)-2,3-dihydroxy-3-methylpentanoate + NADP(+) = (S)-2-ethyl-2-hydroxy-3-oxobutanoate + NADPH + H(+) [RHEA:13493]
  Cofactors: Mg(2+)
  Function: Involved in the biosynthesis of branched-chain amino acids (BCAA). Catalyzes an alkyl-migration followed by a ketol-acid reduction of (S)-2-acetolactate (S2AL) to yield (R)-2,3-dihydroxy-isovalerate. In the isomerase reaction, S2AL is rearranged via a Mg-dependent methyl migration to produce 3-hydroxy-3-methyl-2-ketobutyrate (HMKB). In the reductase reaction, this 2-ketoacid undergoes a metal-dependent reduction by NADPH to yield (R)-2,3-dihydroxy-isovalerate.
  Evidence for the pathway: by sequence model
Step 3 of 4: Dihydroxy-acid dehydratase, gene ilvD (XCC0345), UniProt Q8PDJ3, EC 4.2.1.9
  (2R)-2,3-dihydroxy-3-methylbutanoate => 3-methyl-2-oxobutanoate + H2O [RHEA:24809]
  (2R,3R)-2,3-dihydroxy-3-methylpentanoate => (S)-3-methyl-2-oxopentanoate + H2O [RHEA:27694]
  Cofactors: [2Fe-2S] cluster, Mg(2+)
  Evidence for the pathway: by sequence model
